ModelSEED biochemistry: EC 3.2.2

111 reactions.

H2O + N-Ribosylnicotinamide => H+ + Nicotinamide + beta-D-Ribofuranose
  N-ribosylnicotinamide ribohydrolase, rxn15165; EC 3.2.2.-, 3.2.2.1; KEGG R01273; MetaCyc RXN-8441; also called nicotinamide-beta-riboside hydrolase
H2O + Cytidine <=> Cytosine + beta-D-Ribofuranose
  Cytidine ribohydrolase, rxn15306; EC 3.2.2.-, 3.2.2.8; dG'0 -4.7 +/- 0.6 kcal/mol (eQuilibrator); KEGG R02137; MetaCyc RXN0-361
H2O + 6-amino-6-deoxyfutalosine <=> Adenine + Dehypoxanthine futalosine
  6-amino-6-deoxyfutalosine hydrolase, rxn22791; EC 3.2.2.-, 3.2.2.30; dG'0 -4.2 +/- 1.6 kcal/mol (dGPredictor); KEGG R10668; MetaCyc RXN-12346; Rhea 33079, 33080, 33081, 33082; also called 6-amino-6-deoxyfutalosine ribohydrolase
H2O + Isopentenyl-AMP <=> ribose-5-phosphate + N6-Dimethylallyladenine
  N6-(delta2-isopentenyl)-adenosine 5'-monophosphate phosphoribohydrolase, rxn23924; EC 3.2.2.-; dG'0 -3.2 +/- 0.6 kcal/mol (eQuilibrator); MetaCyc RXN-4313; Rhea 48560, 48561, 48562, 48563
H2O + N-Ribosylnicotinamide => H+ + Nicotinamide + RIBOSE
  nicotinamide-beta-riboside hydrolase, rxn24927; EC 3.2.2.-; MetaCyc RXN-8441
H2O + Nicotinate ribonucleotide => H+ + ribose-5-phosphate + Niacin
  RXN-8444.c, rxn24929; EC 3.2.2.-; MetaCyc RXN-8444
H2O + Cytidine <=> Cytosine + RIBOSE
  RXN0-361.c, rxn26065; EC 3.2.2.-; dG'0 -4.2 +/- 0.6 kcal/mol (eQuilibrator); MetaCyc RXN0-361
H2O + Nicotinate ribonucleotide => H+ + ribose-5-phosphate + Niacin
  RXN-8444, rxn32431; EC 3.2.2.-; MetaCyc RXN-8444; obsolete duplicate of rxn24929, rxn32432
H2O + Nicotinate ribonucleotide => H+ + ribose-5-phosphate + Niacin
  RXN-8444, rxn32432; EC 3.2.2.-; MetaCyc RXN-8444; obsolete duplicate of rxn24929, rxn32431
H2O + 5-hydroxymethylcytidine 5'-phosphate <=> ribose-5-phosphate + 5-hydroxymethylcytosine
  unnamed reaction, rxn41419; EC 3.2.2.-; MetaCyc RXN-15912
H2O + Adenosine <=> D-Ribose + Adenine
  Adenosine ribohydrolase, rxn00927; EC 3.2.2.1, 3.2.2.7, 3.2.2.8; dG'0 -2.4 +/- 0.0 kcal/mol (openTECR); KEGG R01245; MetaCyc ADENOSINE-NUCLEOSIDASE-RXN; BiGG ADNUC, PNS1, URH1_2; Rhea 18669, 18670, 18671, 18672; also called adenosine hydrolase; adenosinehydrolase; adnuc
H2O + N-Ribosylnicotinamide => H+ + D-Ribose + Nicotinamide
  N-ribosylnicotinamide ribohydrolase, rxn00942; EC 3.2.2.1; KEGG R01273; MetaCyc RXN-8441; Rhea 30743, 30744, 30745, 30746
H2O + Guanosine <=> D-Ribose + Guanine
  Guanosine ribohydrolase, rxn01226; EC 3.2.2.1, 3.2.2.8; dG'0 -1.0 +/- 0.7 kcal/mol (eQuilibrator); KEGG R01677; MetaCyc RXN0-366; BiGG GNNUC, URH1_1; Rhea 30771, 30772, 30773, 30774; also called Uridine nucleosidase; gnnuc
H2O + Inosine <=> D-Ribose + HYXN
  Inosine ribohydrolase, rxn01299; EC 3.2.2.1, 3.2.2.2, 3.2.2.8; dG'0 -2.9 +/- 0.0 kcal/mol (openTECR); KEGG R01770; MetaCyc INOSINE-NUCLEOSIDASE-RXN; BiGG INSH, PNS3; Rhea 16657, 16658, 16659, 16660; also called Inosine hydrolase
H2O + Xanthosine <=> D-Ribose + XAN
  Xanthosine ribohydrolase, rxn01545; EC 3.2.2.1, 3.2.2.8; KEGG R02143; MetaCyc RXN0-363; BiGG PNS4, XTSNH; Rhea 27994, 27995, 27996, 27997; also called Xanthosine hydrolase
H2O + Nebularine <=> D-Ribose + Purine
  N-D-ribosylpurine ribohydrolase, rxn01683; EC 3.2.2.1; dG'0 -0.7 +/- 0.7 kcal/mol (eQuilibrator); KEGG R02341
H2O + Adenosine => Adenine + beta-D-Ribofuranose
  Adenosine ribohydrolase, rxn15162; EC 3.2.2.1, 3.2.2.7; dG'0 -2.4 +/- 0.0 kcal/mol (openTECR); KEGG R01245; MetaCyc ADENOSINE-NUCLEOSIDASE-RXN, PURINE-NUCLEOSIDASE-RXN; also called ANase; Adenosinase; N-ribosyladenine ribohydrolase; adenosine hydrolase
H2O + Guanosine => Guanine + beta-D-Ribofuranose
  Guanosine ribohydrolase, rxn15229; EC 3.2.2.1; dG'0 -3.4 +/- 0.7 kcal/mol (eQuilibrator); KEGG R01677; MetaCyc PURINE-NUCLEOSIDASE-RXN, RXN0-366; also called IAG-NH; IAG-nucleoside hydrolase; N-D-ribosylpurine ribohydrolase; N-ribosyl purine ribohydrolase
H2O + Inosine => HYXN + beta-D-Ribofuranose
  Inosine ribohydrolase, rxn15248; EC 3.2.2.1, 3.2.2.2; dG'0 -2.9 +/- 0.0 kcal/mol (openTECR); KEGG R01770; MetaCyc INOSINE-NUCLEOSIDASE-RXN, PURINE-NUCLEOSIDASE-RXN; also called Inosinase; inosine nucleosidase; inosine-guanosine nucleosidase
H2O + Xanthosine => XAN + beta-D-Ribofuranose
  Xanthosine ribohydrolase, rxn15307; EC 3.2.2.1; KEGG R02143; MetaCyc RXN0-363
H2O + Nebularine <=> Purine + beta-D-Ribofuranose
  N-D-ribosylpurine ribohydrolase, rxn15319; EC 3.2.2.1; dG'0 -3.1 +/- 0.5 kcal/mol (eQuilibrator); KEGG R02341
H2O + Purine-Ribonucleosides <=> H+ + Purine-Bases + RIBOSE
  purine nucleosidase, rxn20636; EC 3.2.2.1; MetaCyc PURINE-NUCLEOSIDASE-RXN; also called IAG-NH; IAG-nucleoside hydrolase; N-D-ribosylpurine ribohydrolase; N-ribosyl purine ribohydrolase; not balanced as written (CI:1)
H2O + Xanthosine <=> XAN + RIBOSE
  RXN0-363.c, rxn26066; EC 3.2.2.1; MetaCyc RXN0-363
H2O + Guanosine => Guanine + RIBOSE
  guanosine hydrolase, rxn26067; EC 3.2.2.1; dG'0 -2.9 +/- 0.7 kcal/mol (eQuilibrator); MetaCyc RXN0-366
H2O + Xanthosine <=> D-Ribose + XAN
  RXN0-363, rxn32246; EC 3.2.2.1, 3.2.2.8; KEGG R02143; MetaCyc RXN0-363; BiGG PNS4, XTSNH; Rhea 27994, 27995, 27996, 27997; also called Xanthosine hydrolase; Xanthosine ribohydrolase; obsolete duplicate of rxn01545
H2O + Adenosine => Adenine + beta-D-Ribofuranose
  N-ribosyladenine ribohydrolase, rxn37585; EC 3.2.2.1, 3.2.2.7; dG'0 -2.4 +/- 0.0 kcal/mol (openTECR); KEGG R01245; MetaCyc ADENOSINE-NUCLEOSIDASE-RXN, PURINE-NUCLEOSIDASE-RXN; also called ANase; Adenosinase; Adenosine ribohydrolase; adenosine hydrolase; obsolete duplicate of rxn15162, rxn37586
H2O + Adenosine => Adenine + beta-D-Ribofuranose
  N-ribosyladenine ribohydrolase, rxn37586; EC 3.2.2.1, 3.2.2.7; dG'0 -2.4 +/- 0.0 kcal/mol (openTECR); KEGG R01245; MetaCyc ADENOSINE-NUCLEOSIDASE-RXN, PURINE-NUCLEOSIDASE-RXN; also called ANase; Adenosinase; Adenosine ribohydrolase; adenosine hydrolase; obsolete duplicate of rxn15162, rxn37585
H2O + Inosine => HYXN + beta-D-Ribofuranose
  Inosinase, rxn37599; EC 3.2.2.1, 3.2.2.2; dG'0 -2.9 +/- 0.0 kcal/mol (openTECR); KEGG R01770; MetaCyc INOSINE-NUCLEOSIDASE-RXN, PURINE-NUCLEOSIDASE-RXN; also called Inosine ribohydrolase; inosine nucleosidase; inosine ribohydrolase; inosine-guanosine nucleosidase; obsolete duplicate of rxn15248, rxn37600
H2O + Inosine => HYXN + beta-D-Ribofuranose
  Inosinase, rxn37600; EC 3.2.2.1, 3.2.2.2; dG'0 -2.9 +/- 0.0 kcal/mol (openTECR); KEGG R01770; MetaCyc INOSINE-NUCLEOSIDASE-RXN, PURINE-NUCLEOSIDASE-RXN; also called Inosine ribohydrolase; inosine nucleosidase; inosine ribohydrolase; inosine-guanosine nucleosidase; obsolete duplicate of rxn15248, rxn37599
H2O + Purine-Ribonucleosides <=> H+ + D-Ribose + Purine-Bases
  unnamed reaction, rxn40808; EC 3.2.2.1; MetaCyc PURINE-NUCLEOSIDASE-RXN; not balanced as written (CI:1)
H2O + Inosine => HYXN + RIBOSE
  inosine ribohydrolase, rxn19932; EC 3.2.2.2; dG'0 -3.6 +/- 0.5 kcal/mol (eQuilibrator); MetaCyc INOSINE-NUCLEOSIDASE-RXN; also called Inosinase; inosine nucleosidase; inosine-guanosine nucleosidase
H2O + Inosine => HYXN + RIBOSE
  Inosinase, rxn27949; EC 3.2.2.2; dG'0 -3.6 +/- 0.5 kcal/mol (eQuilibrator); MetaCyc INOSINE-NUCLEOSIDASE-RXN; also called inosine nucleosidase; inosine ribohydrolase; inosine-guanosine nucleosidase; obsolete duplicate of rxn19932, rxn27951
H2O + Inosine => HYXN + RIBOSE
  Inosinase, rxn27951; EC 3.2.2.2; dG'0 -3.6 +/- 0.5 kcal/mol (eQuilibrator); MetaCyc INOSINE-NUCLEOSIDASE-RXN; also called inosine nucleosidase; inosine ribohydrolase; inosine-guanosine nucleosidase; obsolete duplicate of rxn19932, rxn27949
H2O + Uridine => Uracil + D-Ribose
  Uridine ribohydrolase, rxn00797; EC 3.2.2.3, 3.2.2.8; dG'0 -5.1 +/- 0.6 kcal/mol (eQuilibrator); KEGG R01080; MetaCyc URIDINE-NUCLEOSIDASE-RXN; BiGG PYRNS1, URIH; Rhea 15577, 15578, 15579, 15580; also called Uridine hydrolase
H2O + Cytidine <=> D-Ribose + Cytosine
  Cytidine ribohydrolase, rxn01541; EC 3.2.2.3, 3.2.2.8; dG'0 -2.3 +/- 0.7 kcal/mol (eQuilibrator); KEGG R02137; MetaCyc RXN0-361; BiGG CYTDH, PYRNS2; Rhea 27958, 27959, 27960, 27961; also called Cytidine hydrolase
H2O + Uridine => Uracil + beta-D-Ribofuranose
  Uridine ribohydrolase, rxn15118; EC 3.2.2.3; dG'0 -7.5 +/- 0.7 kcal/mol (eQuilibrator); KEGG R01080; MetaCyc URIDINE-NUCLEOSIDASE-RXN; also called uridine hydrolase; uridine nucleosidase
H2O + Uridine => Uracil + RIBOSE
  uridine nucleosidase, rxn27430; EC 3.2.2.3; dG'0 -7.1 +/- 0.6 kcal/mol (eQuilibrator); MetaCyc URIDINE-NUCLEOSIDASE-RXN; also called uridine hydrolase; uridine ribohydrolase
H2O + Uridine => Uracil + RIBOSE
  Uridine nucleosidase, rxn29943; EC 3.2.2.3; dG'0 -7.1 +/- 0.6 kcal/mol (eQuilibrator); MetaCyc URIDINE-NUCLEOSIDASE-RXN; also called uridine hydrolase; uridine ribohydrolase; obsolete duplicate of rxn27430
H2O + AMP => ribose-5-phosphate + Adenine
  AMP phosphoribohydrolase, rxn00131; EC 3.2.2.4; dG'0 -3.1 +/- 0.0 kcal/mol (openTECR); KEGG R00182; MetaCyc AMP-NUCLEOSID-RXN; Rhea 20129, 20130, 20131, 20132; also called AMP nucleosidase; adenosine monophosphate nucleosidase; adenylate nucleosidase
H2O + AMP => Adenine + alpha-D-Ribose 5-phosphate
  AMP phosphoribohydrolase, rxn15018; EC 3.2.2.4; dG'0 -3.1 +/- 0.0 kcal/mol (openTECR); KEGG R00182; BiGG AMD1_2, AMPN, YBR284W, YJL070C; also called AMP nucleosidase
H2O + NAD => H+ + Nicotinamide + ADPribose
  NAD nucleosidase, mitochondrial, rxn00075; EC 3.2.2.5, 3.2.2.6; KEGG R00102; MetaCyc NADNUCLEOSID-RXN, RXN-13859; BiGG NADN, NADNm, U102; Rhea 16301, 16302, 16303, 16304; also called DPN hydrolase; DPNase; NAD glycohydrolase; NAD hydrolase
H2O + NADP => H+ + Nicotinamide + ADPribose 2'-phosphate
  NADP+ glycohydrolase, rxn00089; EC 3.2.2.5, 3.2.2.6; KEGG R00119
H2O + NAD => H+ + Nicotinamide + ADPribose
  NAD+ glycohydrolase, rxn14307; EC 3.2.2.5, 3.2.2.6; KEGG R00102; MetaCyc NADNUCLEOSID-RXN, RXN-13859; BiGG NADN, NADNm, U102; Rhea 16301, 16302, 16303, 16304; also called DPN hydrolase; DPNase; NAD glycohydrolase; NAD hydrolase; obsolete duplicate of rxn00075, rxn20263
H2O + NAD => H+ + Nicotinamide + ADPribose
  NADase, rxn20263; EC 3.2.2.5, 3.2.2.6; KEGG R00102; MetaCyc NADNUCLEOSID-RXN, RXN-13859; BiGG NADN, NADNm, U102; Rhea 16301, 16302, 16303, 16304; also called DPN hydrolase; DPNase; NAD glycohydrolase; NAD hydrolase; obsolete duplicate of rxn00075, rxn14307
H2O + NAD-P-OR-NOP <=> Nicotinamide + ADPribose
  NAD(P)+ nucleosidase, rxn20264; EC 3.2.2.6; MetaCyc NADP+-NUCLEOSIDASE-RXN; also called NAD(P) nucleosidase; NAD(P)+ glycohydrolase; NAD(P)ase; nicotinamide adenine dinucleotide (phosphate) glycohydrolase; not balanced as written (MI:R:-1|CI:-1)
H2O + Adenosine => Adenine + RIBOSE
  N-ribosyladenine ribohydrolase, rxn19072; EC 3.2.2.7; dG'0 -2.3 +/- 0.5 kcal/mol (eQuilibrator); MetaCyc ADENOSINE-NUCLEOSIDASE-RXN; also called ANase; Adenosinase; adenosine hydrolase; adenosine nucleosidase
H2O + Adenosine => Adenine + RIBOSE
  N-ribosyladenine ribohydrolase, rxn27679; EC 3.2.2.7; dG'0 -2.3 +/- 0.5 kcal/mol (eQuilibrator); MetaCyc ADENOSINE-NUCLEOSIDASE-RXN; also called ANase; Adenosinase; adenosine hydrolase; adenosine nucleosidase; obsolete duplicate of rxn19072, rxn27681
H2O + Adenosine => Adenine + RIBOSE
  N-ribosyladenine ribohydrolase, rxn27681; EC 3.2.2.7; dG'0 -2.3 +/- 0.5 kcal/mol (eQuilibrator); MetaCyc ADENOSINE-NUCLEOSIDASE-RXN; also called ANase; Adenosinase; adenosine hydrolase; adenosine nucleosidase; obsolete duplicate of rxn19072, rxn27679
H2O + N-D-Ribosylpyrimidine <=> H+ + D-Ribose + Pyrimidine
  pyrimidine-nucleoside ribohydrolase, rxn01563; EC 3.2.2.8; KEGG R02172; also called N-D-Ribosylpyrimidine ribohydrolase
H2O + N-D-Ribosylpyrimidine => H+ + Pyrimidine + beta-D-Ribofuranose
  pyrimidine-nucleoside ribohydrolase, rxn15313; EC 3.2.2.8; KEGG R02172
H2O + Pyrimidine-Nucleosides <=> Pyrimidine-Bases + RIBOSE
  pyrimidine nucleosidase, rxn20786; EC 3.2.2.8; MetaCyc RIBOSYLPYRIMIDINE-NUCLEOSIDASE-RXN; also called N-ribosylpyrimidine nucleosidase; N-ribosylpyrimidine ribohydrolase; RihB; YeiK; not balanced as written (MI:O:1/R:-1)
H2O + H+ + Pyrimidine-Nucleosides <=> D-Ribose + Pyrimidine-Bases
  unnamed reaction, rxn41300; EC 3.2.2.8; MetaCyc RIBOSYLPYRIMIDINE-NUCLEOSIDASE-RXN; not balanced as written (MI:H:-1/O:1/R:-1|CI:-1)
H2O + S-Adenosyl-homocysteine <=> Adenine + S-Ribosylhomocysteine
  S-Adenosyl-L-homocysteine homocysteinylribohydrolase, rxn00143; EC 3.2.2.9; dG'0 -0.1 +/- 0.7 kcal/mol (eQuilibrator); KEGG R00194; MetaCyc ADENOSYLHOMOCYSTEINE-NUCLEOSIDASE-RXN; BiGG AHCYSNS; Rhea 17805, 17806, 17807, 17808; also called 5'-methyladenosine nucleosidase; AdoHcy/MTA nucleosidase; S-adenosylhomocysteine hydrolase (ambiguous); S-adenosylhomocysteine nucleosidase
H2O + CMP <=> ribose-5-phosphate + Cytosine
  Cytidine-5'-monophosphate phosphoribohydrolase, rxn00362; EC 3.2.2.10; KEGG R00510; MetaCyc RXN-14065; Rhea 30075, 30076, 30077, 30078; also called Cytidine-5'-monophosphate phosphoribo(deoxyribo)hydrolase
H2O + Pyrimidine 5'-nucleotide => H+ + ribose-5-phosphate + Pyrimidine
  Pyrimidine-5'-nucleotide phosphoribo(deoxyribo)hydrolase, rxn01562; EC 3.2.2.10; KEGG R02171
H2O + CMP <=> Cytosine + alpha-D-Ribose 5-phosphate
  Cytidine-5'-monophosphate phosphoribohydrolase, rxn15049; EC 3.2.2.10; dG'0 -5.2 +/- 0.7 kcal/mol (eQuilibrator); KEGG R00510; BiGG CMPN; also called CMP nucleosidase
H2O + Pyrimidine 5'-nucleotide => H+ + Pyrimidine + alpha-D-Ribose 5-phosphate
  Pyrimidine-5'-nucleotide phosphoribo(deoxyribo)hydrolase, rxn15312; EC 3.2.2.10; KEGG R02171
H2O + Pyrimidine-nucleotides <=> ribose-5-phosphate + Pyrimidines
  pyrimidine-5'-nucleotide nucleosidase, rxn18014; EC 3.2.2.10; MetaCyc 3.2.2.10-RXN; also called Pyr5N; pyrimidine nucleotide N-ribosidase; pyrimidine-5'-nucleotide phosphoribo(deoxyribo)hydrolase; not balanced as written (CPDFORMERROR)
H2O + Pyrimidine-ribonucleotides <=> ribose-5-phosphate + Pyrimidine-Bases
  unnamed reaction, rxn44827; EC 3.2.2.10; MetaCyc 3.2.2.10-RXN; not balanced as written (CPDFORMERROR)
H2O + N4-(Acetyl-beta-D-glucosaminyl)asparagine <=> N-Acetyl-D-glucosamine + L-Asparagine
  1-beta-Aspartyl-N-acetyl-D-glucosaminylamine L-asparaginohydrolase, rxn00936; EC 3.2.2.11; KEGG R01266; MetaCyc 3.2.2.11-RXN; Rhea 12324, 12325, 12326, 12327
H2O + N4-(Acetyl-beta-D-glucosaminyl)asparagine <=> L-Asparagine + N-Acetyl-beta-D-glucosamine
  1-beta-Aspartyl-N-acetyl-D-glucosaminylamine L-asparaginohydrolase, rxn15163; EC 3.2.2.11; KEGG R01266; MetaCyc 3.2.2.11-RXN; also called beta-aspartyl-N-acetylglucosaminidase; beta-aspartylacetylglucosaminidase
H2O + IMP <=> ribose-5-phosphate + HYXN
  5'-Inosinate phosphoribohydrolase, rxn00833; EC 3.2.2.12; dG'0 -1.6 +/- 0.5 kcal/mol (eQuilibrator); KEGG R01128; MetaCyc INOSINATE-NUCLEOSIDASE-RXN; Rhea 20469, 20470, 20471, 20472; also called inosinate nucleosidase
H2O + IMP <=> HYXN + alpha-D-Ribose 5-phosphate
  5'-Inosinate phosphoribohydrolase, rxn15147; EC 3.2.2.12; dG'0 -1.5 +/- 0.6 kcal/mol (eQuilibrator); KEGG R01128
H2O + 1-Methyladenosine <=> D-Ribose + 1-Methyladenine
  1-Methyladenosine ribohydrolase, rxn02741; EC 3.2.2.13; KEGG R03885; Rhea 12865, 12866, 12867, 12868
H2O + 1-Methyladenosine <=> 1-Methyladenine + beta-D-Ribofuranose
  1-Methyladenosine ribohydrolase, rxn15433; EC 3.2.2.13; KEGG R03885; MetaCyc 1-METHYLADENOSINE-NUCLEOSIDASE-RXN; also called 1-methyladenosine hydrolase; 1-methyladenosine nucleosidase
H2O + 1-Methyladenosine <=> 1-Methyladenine + RIBOSE
  1-methyladenosine nucleosidase, rxn16848; EC 3.2.2.13; MetaCyc 1-METHYLADENOSINE-NUCLEOSIDASE-RXN; also called 1-methyladenosine hydrolase; 1-methyladenosine ribohydrolase
H2O + 1-Methyladenosine <=> D-Ribose + N1-methyladenine
  unnamed reaction, rxn45941; EC 3.2.2.13; MetaCyc 1-METHYLADENOSINE-NUCLEOSIDASE-RXN
H2O + Nicotinamide ribonucleotide => H+ + ribose-5-phosphate + Nicotinamide
  Nicotinamide D-ribonucleotide phosphoribohydrolase, rxn00940; EC 3.2.2.14, 3.2.2.6; KEGG R01270; MetaCyc NMNNUCLEOSID-RXN; Rhea 23140, 23141, 23142, 23143; also called NMN glycohydrolase; NMN nucleosidase; NMNGhase; NMNase
H2O [inside] + Nicotinamide ribonucleotide [outside] => H+ [inside] + ribose-5-phosphate [inside] + Nicotinamide [inside]
  NMN transport via NMN glycohydrolase (periplasm), rxn08996; EC 3.2.2.14; BiGG NMNt7, NMNt7pp; also called NMN transport via NMN glycohydrolase
H2O [inside] + Nicotinamide ribonucleotide [outside] => H+ [inside] + ribose-5-phosphate [inside] + Nicotinamide [inside]
  NMN transport via NMN glycohydrolase, rxn10141; EC 3.2.2.14; BiGG NMNt7, NMNt7pp; obsolete duplicate of rxn08996
H2O + Nicotinamide ribonucleotide => H+ + Nicotinamide + alpha-D-Ribose 5-phosphate
  Nicotinamide D-ribonucleotide phosphoribohydrolase, rxn15164; EC 3.2.2.14; KEGG R01270; BiGG NMNN; also called NMN nucleosidase
H2O + Nicotinamide ribonucleotide <=> H+ + ribose-5-phosphate + Nicotinamide
  NMNNUCLEOSID-RXN, rxn30740; EC 3.2.2.14, 3.2.2.6; KEGG R01270; MetaCyc NMNNUCLEOSID-RXN; Rhea 23140, 23141, 23142, 23143; also called NMN glycohydrolase; NMN nucleosidase; NMNGhase; NMNase; obsolete duplicate of rxn00940, rxn32692, rxn32698
H2O + Nicotinamide ribonucleotide => H+ + ribose-5-phosphate + Nicotinamide
  NMN nucleosidase, rxn32692; EC 3.2.2.14, 3.2.2.6; KEGG R01270; MetaCyc NMNNUCLEOSID-RXN; Rhea 23140, 23141, 23142, 23143; also called NMN glycohydrolase; NMNGhase; NMNase; Nicotinamide D-ribonucleotide phosphoribohydrolase; obsolete duplicate of rxn00940, rxn30740, rxn32698
H2O + Nicotinamide ribonucleotide => H+ + ribose-5-phosphate + Nicotinamide
  NMN nucleosidase, rxn32698; EC 3.2.2.14, 3.2.2.6; KEGG R01270; MetaCyc NMNNUCLEOSID-RXN; Rhea 23140, 23141, 23142, 23143; also called NMN glycohydrolase; NMNGhase; NMNase; Nicotinamide D-ribonucleotide phosphoribohydrolase; obsolete duplicate of rxn00940, rxn30740, rxn32692
H2O + DNA-With-Hypoxanthines <=> HYXN + AP-Site-Created
  DNA(hypoxanthine) glycohydrolase, rxn18015; EC 3.2.2.15; MetaCyc 3.2.2.15-RXN; also called DNA-deoxyinosine deoxyribohydrolase; DNA-deoxyinosine glycosylase; deoxyribonucleic acid glycosylase; hypoxanthine-DNA glycosylase; not balanced as written (MI:O:1)
H2O + DNA-With-Hypoxanthines <=> HYXN + DNA-containing-a-Apyrimidinic-Sites
  unnamed reaction, rxn45063; EC 3.2.2.15; MetaCyc 3.2.2.15-RXN
H2O + 5-Methylthioadenosine <=> Adenine + 5-Methylthio-D-ribose
  Methylthioadenosine methylthioribohydrolase, rxn01021; EC 3.2.2.16, 3.2.2.9; dG'0 -0.5 +/- 0.6 kcal/mol (eQuilibrator); KEGG R01401; MetaCyc METHYLTHIOADENOSINE-NUCLEOSIDASE-RXN; BiGG MTAN; Rhea 13617, 13618, 13619, 13620; also called 5'-methylthioadenosine nucleosidase; MTA nucleosidase; MeSAdo nucleosidase; S-methyl-5'-thioadenosine adeninehyrolase
H2O + 5-Methylthioadenosine <=> Adenine + 5-Methylthio-D-ribose
  METHYLTHIOADENOSINE-NUCLEOSIDASE-RXN, rxn30734; EC 3.2.2.16, 3.2.2.9; dG'0 -0.5 +/- 0.6 kcal/mol (eQuilibrator); KEGG R01401; MetaCyc METHYLTHIOADENOSINE-NUCLEOSIDASE-RXN; BiGG MTAN; Rhea 13617, 13618, 13619, 13620; also called 5'-methylthioadenosine nucleosidase; MTA nucleosidase; MeSAdo nucleosidase; Methylthioadenosine methylthioribohydrolase; obsolete duplicate of rxn01021
H2O + DNA-With-Pyrimidine-Dimers <=> DNA-containing-abasic-Sites
  PD-DNA glycosylase, rxn18016; EC 3.2.2.17; MetaCyc 3.2.2.17-RXN; also called T4-induced UV endonuclease; deoxy-D-ribocyclobutadipyrimidine polynucleotidodeoxyribohydrolase; deoxyribodipyrimidine endonucleosidase; deoxyribonucleate pyrimidine dimer glycosidase; not balanced as written (MI:C:-5/H:-6/N:-4/O:-2)
2 H2O + DNA-deoxycytidine-dimer <=> 2 DNA-containing-a-Apyrimidinic-Sites + 4,5-diamino-1,2,4a,4b,7,8,8a,8b-octahydro-1,3,6,8-tetraazabiphenylene-2,7-dione
  unnamed reaction, rxn41863; EC 3.2.2.17; MetaCyc RXN-19028
H2O + N(omega)-(ADP-D-ribosyl)-L-arginine <=> L-Arginine + ADPribose
  Nomega-(ADP-D-ribosyl)-L-arginine ADP-ribosylhydrolase, rxn01376; EC 3.2.2.19; KEGG R01886; MetaCyc RXN-8732; Rhea 20784, 20785, 20786, 20787; also called ADP-ribose-L-arginine cleavage enzyme; ADP-ribosylarginine hydrolase; [protein ADP-ribosylarginine] hydrolase; omega-N-(ADP-D-ribosyl)-L-arginine ADP-ribosylhydrolase
H2O + Protein-Nomega-(ADP-D-ribosyl)-L-arginine <=> ADPribose + L-Arginyl-protein
  protein-omega-N-(ADP-D-ribosyl)-L-arginine ADP-ribosylhydrolase, rxn07443; EC 3.2.2.19; KEGG R07626
H2O + Protein-Nomega-(ADP-D-ribosyl)-L-arginine <=> ADPribose + L-Arginyl-protein
  protein-omega-N-(ADP-D-ribosyl)-L-arginine ADP-ribosylhydrolase, rxn13950; EC 3.2.2.19; KEGG R07626; obsolete duplicate of rxn07443
H2O + N(omega)-(ADP-D-ribosyl)-L-arginine <=> L-Arginine + ADPribose
  Nomega-(ADP-D-ribosyl)-L-arginine ADP-ribosylhydrolase, rxn14078; EC 3.2.2.19; KEGG R01886; MetaCyc RXN-8732; Rhea 20784, 20785, 20786, 20787; also called ADP-ribose-L-arginine cleavage enzyme; ADP-ribosylarginine hydrolase; [protein ADP-ribosylarginine] hydrolase; omega-N-(ADP-D-ribosyl)-L-arginine ADP-ribosylhydrolase; obsolete duplicate of rxn01376
H2O + CPD-557 <=> ADPribose + Protein-L-Arginines
  ADP-ribose-L-arginine cleavage enzyme, rxn19076; EC 3.2.2.19; MetaCyc ADP-RIBOSYLARGININE-HYDROLASE-RXN; also called ADP-ribosylarginine hydrolase; Nomega-(ADP-D-ribosyl)-L-arginine ADP-ribosylhydrolase; [protein ADP-ribosylarginine] hydrolase; protein-Nomega-(ADP-D-ribosyl)-L-arginine ADP-ribosylhydrolase
H2O + DNA-with-Alkylated-Adenines <=> 3-Methyladenine + DNA-N
  3-methyladenine DNA glycosylase I, rxn18017; EC 3.2.2.20; MetaCyc 3.2.2.20-RXN; also called DNA-3-methyladenine glycosidase I; DNA-3-methyladenine glycosylase I; alkylated-DNA glycohydrolase (releasing methyladenine and methylguanine); deoxyribonucleate 3-methyladenine glycosidase I; not balanced as written (MI:C:6/H:9/O:4/P:1/R:1|CI:-1)
H2O + DNA-with-Alkylated-Adenines <=> 3-Methyladenine + DNA-containing-a-Purinic-Sites
  3-methyladenine DNA glycosylase I, rxn26131; EC 3.2.2.20; MetaCyc RXN0-5189; also called DNA-3-methyladenine glycosidase I; DNA-3-methyladenine glycosylase I; alkylated-DNA glycohydrolase (releasing methyladenine and methylguanine); deoxyribonucleate 3-methyladenine glycosidase I; not balanced as written (CPDFORMERROR)
H2O + DNA-with-Alkylated-Adenines <=> 3-Methyladenine + DNA-containing-a-Purinic-Sites
  RXN0-5189.e, rxn38526; EC 3.2.2.20; MetaCyc RXN0-5189; also called 3-methyladenine DNA glycosylase I; DNA-3-methyladenine glycosidase I; DNA-3-methyladenine glycosylase I; alkylated-DNA glycohydrolase (releasing methyladenine and methylguanine); not balanced as written (CPDFORMERROR); obsolete duplicate of rxn26131
H2O + DNA-3-methyladenines <=> 3-Methyladenine + DNA-containing-a-Apyrimidinic-Sites
  unnamed reaction, rxn47448; EC 3.2.2.20; MetaCyc RXN0-5189
H2O + Alkylated-DNAs <=> Alkylated-Bases + DNA-N
  DNA-3-methyladenine glycosylase II, rxn18018; EC 3.2.2.21; MetaCyc 3.2.2.21-RXN; also called 3-methyladenine DNA glycosylase II; AlkA; DNA-3-methyladenine glycosidase II; alkylated-DNA glycohydrolase (releasing methyladenine and methylguanine); not balanced as written (CPDFORMERROR)
H2O + Alkylated-DNAs <=> Alkylated-Bases + DNA-containing-abasic-Sites
  unnamed reaction, rxn41681; EC 3.2.2.21; MetaCyc 3.2.2.21-RXN; not balanced as written (CPDFORMERROR)
H2O + DNA-containing-diamino-hydro-formamidops <=> 2,6-diamino-4-hydroxy-5-formamidopyrimidine + DNA-N
  deoxyribonucleate glycosidase, rxn18019; EC 3.2.2.23; MetaCyc 3.2.2.23-RXN; also called 2,6-diamino-4-hydroxy-5(N-methyl)formamidopyrimidine-DNA glycosylase; 2,6-diamino-4-hydroxy-5N-formamidopyrimidine-DNA glycosylase; DNA glycohydrolase [2,6-diamino-4-hydroxy-5-(N-methyl)formamidopyrimide releasing]; DNA-formamidopyrimidine glycosidase; not balanced as written (MI:C:-6/H:-10/O:-6/P:-1|CI:1)
Damaged-DNA <=> AP-Site-Created
  RXN0-2602.c, rxn26017; EC 3.2.2.23; MetaCyc RXN0-2602; not balanced as written (CPDFORMERROR)
Damaged-DNA <=> AP-Site-Created
  RXN0-2602.n, rxn28619; EC 3.2.2.23; MetaCyc RXN0-2602; not balanced as written (CPDFORMERROR); obsolete duplicate of rxn26017
H2O + DNA-containing-diamino-hydro-formamidops <=> 2,6-Diamino-4-hydroxy-5-(N-methyl)formamidopyrimidine + DNA-containing-a-Apyrimidinic-Sites
  unnamed reaction, rxn43097; EC 3.2.2.23; MetaCyc 3.2.2.23-RXN; not balanced as written (MI:C:-10/H:-14/O:-10/P:-2/R:-2|CI:2)
H2O + ADP-D-ribosyl-[dinitrogen reductase] <=> ADP-D-ribose + [Dinitrogen reductase]
  ADP-D-ribosyl-[dinitrogen reductase] ADPribosylhydrolase, rxn06381; EC 3.2.2.24
H2O + ADP-D-ribosyl-[dinitrogen reductase] <=> ADPribose + [Dinitrogen reductase]
  ADP-D-ribosyl-[dinitrogen reductase] ADP-ribosylhydrolase, rxn14034; EC 3.2.2.24; KEGG R03446
ADP-D-ribosyl-nitrogen-reductases <=> ADPribose + Nitrogen-reductases
  ADP-ribosyl glycohydrolase, rxn18020; EC 3.2.2.24; MetaCyc 3.2.2.24-RXN; also called ADP-D-ribosyl-[dinitrogen reductase] ADP-ribosylhydrolase; ADP-ribosyl-[dinitrogen reductase] hydrolase; azoferredoxin glycosidase; azoferredoxin-activating enzymes; not balanced as written (MI:C:-6/H:-12/N:-4/R:-1|CI:-2)
H2O + ADP-D-ribosyl-nitrogen-reductases <=> ADPribose + Cytochrome-c-arginines
  unnamed reaction, rxn43540; EC 3.2.2.24; MetaCyc 3.2.2.24-RXN
H2O + 7-Methylxanthosine <=> H+ + D-Ribose + 7-Methylxanthine
  7-methylxanthosine ribohydrolase, rxn07708; EC 3.2.2.25; KEGG R07918; MetaCyc RXN-7597; Rhea 10880, 10881, 10882, 10883
H2O + 7-Methylxanthosine <=> H+ + 7-Methylxanthine + beta-D-Ribofuranose
  7-methylxanthosine ribohydrolase, rxn15707; EC 3.2.2.25; KEGG R07918; MetaCyc RXN-7597; also called 7-methylxanthosine nucleosidase; N-MeNase; N-methyl nucleosidase; N-methyl nucleoside hydrolase
H2O + 7-Methylxanthosine <=> H+ + 7-Methylxanthine + RIBOSE
  7-methylxanthosine nucleosidase, rxn24323; EC 3.2.2.25; MetaCyc RXN-7597; also called 7-methylxanthosine ribohydrolase; N-MeNase; N-methyl nucleosidase; N-methyl nucleoside hydrolase
H2O + Futalosine <=> HYXN + Dehypoxanthine futalosine
  futalosine ribohydrolase, rxn14263; EC 3.2.2.26; KEGG R08587; MetaCyc RXN-9780; Rhea 25904, 25905, 25906, 25907; also called MqnB; futalosine hydrolase; futalosine nucleosidase
DNA-with-Uracils <=> Uracil + AP-Site-Created
  UdgB (ambiguous), rxn26015; EC 3.2.2.27; MetaCyc RXN0-2584; also called UDG (ambiguous); uracil DNA glycohydrolase; uracil-DNA N-glycosylase; uracil-DNA deoxyribohydrolase (uracil-releasing); not balanced as written (MI:H:2/O:2)
H2O + DNA-with-Uracils <=> Uracil + DNA-containing-a-Apyrimidinic-Sites
  unnamed reaction, rxn44916; EC 3.2.2.27; MetaCyc RXN0-2584
H2O + DNA-with-mismatch <=> Uracil + DNA-containing-abasic-Sites
  double-stranded uracil-DNA glycosylase, rxn21350; EC 3.2.2.28; MetaCyc RXN-11048; also called Dug; G:T/U mismatch-specific DNA glycosylase; Mug; UDG (ambiguous); not balanced as written (CPDFORMERROR)
H2O + DNA containing a base with lesion <=> base with lesion + DNA-containing-abasic-Sites
  double-stranded uracil-DNA glycosylase, rxn25993; EC 3.2.2.28; MetaCyc RXN0-1922; not balanced as written (CPDFORMERROR)
H2O + DNA containing a base with lesion <=> DNA-containing-abasic-Sites + Modified-Bases
  unnamed reaction, rxn46760; EC 3.2.2.28; MetaCyc RXN0-1922; not balanced as written (CPDFORMERROR)
H2O + DNA-with-mismatch <=> Thymine + DNA-containing-abasic-Sites
  thymine-DNA glycosylase, rxn21351; EC 3.2.2.29; MetaCyc RXN-11049; also called G/T glycosylase; G:T mismatch-specific thymine DNA-glycosylase; T:G mismatch-specific thymidine-DNA glycosylase; TDG; not balanced as written (CPDFORMERROR)
H2O + DNA-with-mismatch <=> Thymine + DNA-containing-a-Apyrimidinic-Sites
  unnamed reaction, rxn45852; EC 3.2.2.29; MetaCyc RXN-11049; not balanced as written (CPDFORMERROR)
H2O + DNA-Adenines <=> Adenine + DNA-containing-a-Apyrimidinic-Sites
  unnamed reaction, rxn46657; EC 3.2.2.31; MetaCyc RXN0-2661